Zbp1 (MGI:MGI:1927449)
Organism: Mus musculus
Type: Gene Ontology causal activity model

Annotated activities:
- Zbp1 has DNA binding [sequence orthology: GO_REF:0000008]
- Zbp1 has left-handed Z-DNA binding [direct assay: PMID 11524677]
- Zbp1 acts causally upstream of or within positive regulation of type I interferon-mediated signaling pathway [mutant phenotype: PMID 17618271]
Other statements:
- Zbp1 (located in cytoplasm) [sequence orthology: PMID 19158679]
- Zbp1 (located in cytosol) [sequence orthology: GO_REF:0000008]
- Zbp1 (located in nucleus) [sequence orthology: PMID 19158679]